Convergent stem cell regulatory networks control expression of key stem cell genes
Regulation of Stem Cell Pluripotency and Differentiation Involves a Mutual Regulatory Circuit of the Nanog, OCT4, and SOX2 Pluripotency Transcription Factors With Polycomb Repressive Complexes and Stem Cell microRNAs. Vasundhra Kashyap, et al. Stem Cells Dev. 2009 Sep;18(7):1093-1108. PMC3135180, F3

Convergent stem cell regulatory networks control expression of key stem cell genes. One classical representative of this transcriptional network is the Zfp42/Rex1 gene. Expression of the Zfp42/Rex1 gene has long been used as a marker of undifferentiated stem cells and is regulated by Nanog, Sox2, and Oct4, and by the Wnt pathway. Expression of Zfp42/Rex1 is also subject to epigenetic regulation by polycomb complexes and DNA methylation (see ).

Possible Homo sapiens genes, matched automatically to the figure's text: LEF1, SOX2, NANOG
